Left side:
- ethanol: CHEBI:16236; formula C2H6O, charge 0; SMILES CCO
- a 1,2-diacyl-sn-glycero-3-phosphocholine [1,2-diacyl-sn-glycero-3-phosphocholine]: CHEBI:57643; formula C10H18NO8PR2, charge 0; SMILES [1*]C(=O)OC[C@H](COP(=O)([O-])OCC[N+](C)(C)C)OC([2*])=O
Right side:
- 1,2-diacyl-sn-glycero-3-phosphoethanol [phosphatidylethanol(1−)]: CHEBI:84672; formula C7H10O8PR2, charge -1; SMILES *C(=O)OC[C@H](COP(=O)([O-])OCC)OC(*)=O
- choline: CHEBI:15354; formula C5H14NO, charge 1; SMILES C[N+](C)(C)CCO
Reaction SMILES (left to right): CCO.[1*]C(=O)OC[C@]([H])(COP(=O)([O-])OCC[N+](C)(C)C)OC([2*])=O>>*C(=O)OC[C@H](COP(=O)([O-])OCC)OC(*)=O.C[N+](C)(C)CCO
Status: approved, chemically balanced.

Enzymes curated in Swiss-Prot (3 proteins, 3 organisms):
- Homo sapiens (Human): PLD1, Phospholipase D1 (Q13393; physiological direction left-to-right; experimental; PMID:8530346)
- Mus musculus (Mouse): Pld1, Phospholipase D1 (Q9Z280; physiological direction left-to-right; by similarity)
- Rattus norvegicus (Rat): Pld1, Phospholipase D1 (P70496; physiological direction left-to-right; by similarity)

Literature: PMID:8530346

These participants make up RHEA:44868: ethanol + a 1,2-diacyl-sn-glycero-3-phosphocholine = 1,2-diacyl-sn-glycero-3-phosphoethanol + choline
